A KEGG ortholog group

Reactions catalysed:
  Phosphatidylcholine + H2O <=> Phosphatidate + Choline (R01310)
  Phosphatidylethanolamine + H2O <=> Ethanolamine + Phosphatidate (R02051)
  O-1-Alk-1-enyl-2-acyl-sn-glycero-3-phosphoethanolamine + H2O <=> 2-Acyl-1-(1-alkenyl)-sn-glycero-3-phosphate + Ethanolamine (R07385)

Pathways:
  Glycerophospholipid metabolism (map00564)
  Ether lipid metabolism (map00565)
  Metabolic pathways (map01100)
  Biosynthesis of secondary metabolites (map01110)

Functional classification:
  Enzymes > 3. Hydrolases > 3.1  Acting on ester bonds > 3.1.4  Phosphoric-diester hydrolases > 3.1.4.4  this ortholog

This ortholog is phospholipase D.
KEGG ortholog K17717
Symbol: pld
EC: 3.1.4.4

Cross-references:
  COG: COG1502
  GO: 0004630

References:
  Renesto P et al. Identification and characterization of a phospholipase D-superfamily gene in rickettsiae. J Infect Dis 188:1276-83 (2003) PMID:14593584
